Tetradecanoylphorbol Acetate
Danio rerio, Comparative Toxicogenomics Database, MeSH D013755

Effects on cell and tissue processes:
- bisphenol A inhibits the reaction [Tetradecanoylphorbol Acetate results in increased reactive oxygen species biosynthetic process], in Embryo, Nonmammalian (PMID 28806546)
- bisphenol F inhibits the reaction [Tetradecanoylphorbol Acetate results in increased reactive oxygen species biosynthetic process], in Embryo, Nonmammalian (PMID 28806546)
- bisphenol S inhibits the reaction [Tetradecanoylphorbol Acetate results in increased reactive oxygen species biosynthetic process], in Embryo, Nonmammalian (PMID 28806546)
- Tetradecanoylphorbol Acetate results in increased reactive oxygen species biosynthetic process, in Embryo, Nonmammalian (PMID 28806546)
- ammonium 2,3,3,3-tetrafluoro-2-(heptafluoropropoxy)-propanoate inhibits the reaction [[Tetradecanoylphorbol Acetate results in increased respiratory burst] which results in increased abundance of Reactive Oxygen Species], in Embryo, Nonmammalian (PMID 36788734)
- perfluorohexanoic acid inhibits the reaction [[Tetradecanoylphorbol Acetate results in increased respiratory burst] which results in increased abundance of Reactive Oxygen Species], in Embryo, Nonmammalian (PMID 36788734)
